Organism: Burkholderia pseudomallei (strain 1106a)

Member: 1,4-alpha-glucan branching enzyme GlgB, gene glgB (BURPS1106A_1566), UniProt A3NU16, EC 2.4.1.18
  Transfers a segment of a (1->4)-alpha-D-glucan chain to a primary hydroxy group in a similar glucan chain.
  Evidence for the pathway: by sequence model

Pathway: glycogen biosynthesis (glycan biosynthesis) in Burkholderia pseudomallei (strain 1106a).
